(8Z,11Z,14Z,17Z)-3-oxoicosa-8,11,14,17-tetraenoyl-CoA (cpd35847) in ModelSEED biochemistry

formula C41H60N7O18P3S, charge -4, mass 1063.942; SMILES CC/C=C\C/C=C\C/C=C\C/C=C\CCCCC(=O)CC(=O)SCCNC(=O)CCNC(=O)[C@H](O)C(C)(C)COP(=O)([O-])OP(=O)([O-])OC[C@H]1O[C@@H](n2cnc3c(N)ncnc32)[C@H](O)[C@@H]1OP(=O)([O-])[O-]; InChIKey VVLBCJHQULSXJN-QWOXCLFSSA-J

Synonyms: (8Z,11Z,14Z,17Z)-3-oxoeicosatetraenoyl-CoA(4-); (8Z,11Z,14Z,17Z)-3-oxoeicosatetraenoyl-coenzyme A(4-); (8Z,11Z,14Z,17Z)-3-oxoicosatetraenoyl-CoA; (8Z,11Z,14Z,17Z)-3-oxoicosatetraenoyl-coenzyme A(4-); 3'-phosphonatoadenosine 5'-{3-[(3R)-3-hydroxy-4-({3-[(2-{[(8Z,11Z,14Z,14Z)-3-oxoicosa-8,11,14,17-tetraenoyl]sulfanyl}ethyl)amino]-3-oxopropyl}amino)-2,2-dimethyl-4-oxobutyl] diphosphate}

MetaCyc CPD-17262; ChEBI 71491

Formed in:
- H+ + Malonyl-CoA + Stearidonoyl-CoA <=> CoA + CO2 + (8Z,11Z,14Z,17Z)-3-oxoicosa-8,11,14,17-tetraenoyl-CoA (rxn47720)
Consumed in:
- H+ + NADH-P-OR-NOP + (8Z,11Z,14Z,17Z)-3-oxoicosa-8,11,14,17-tetraenoyl-CoA <=> NAD-P-OR-NOP + (3R,8Z,11Z,14Z,17Z)-3-hydroxyicosa-8,11,14,17-tetraenoyl-CoA (rxn46098)
- NADPH + H+ + (8Z,11Z,14Z,17Z)-3-oxoicosa-8,11,14,17-tetraenoyl-CoA <=> NADP + (3R,8Z,11Z,14Z,17Z)-3-hydroxyicosa-8,11,14,17-tetraenoyl-CoA (rxn50988)